An Isotopic Ratio Outlier Analysis Approach for Global Metabolomics of Biosynthetically Talented Actinomycetes
An Isotopic Ratio Outlier Analysis Approach for Global Metabolomics of Biosynthetically Talented Actinomycetes. Jordan Carey, et al. Metabolites. 2019 Sep;9(9):181. PMC6780544, F4a

Application of IROA metabolomics for evaluating impacts of small molecules on targeted natural product biosynthetic pathways. Impacts of bipyridyl on N. dassonvillei production of DKPs 1–10 were evaluated. (A) The previously reported biosynthetic pathway for 1–10 includes aminoacyl tRNA synthetase (AARS)-catalyzed ligation of amino acids with tRNAs, followed by cyclodipeptide synthase (CDPS)-catalyzed formation of DKPs 1, 3, and 6 from different combinations of aminoacyl-tRNAs. Tailoring of these DKP intermediates by a cyclic dipeptide oxidase (CDO) and/or methyltransferase (MT) leads to final products 2, 5, and 10 []. (B) LC/MS2 supported identification of each DKP from N. dassonvillei extracts. Comparison of MS2 fragments for 1, 3, and 6 from N. dassonvillei with synthetic standards supported their identification, while dehydrogenated and/or methylated derivatives were confirmed by correspondence between observed fragments shown in color with literature values [,]. (C) Heatmap of mean (n = 4) log2 fold changes in abundance of DKP pathway metabolites in response to bipyridyl. From left-to-right, the heatmap is arranged in the order of precursors leading to final DKPs 2, 5, and 10. Map fields marked with “X” indicate metabolites not required for production of the final DKP indicated in that row, fields in gray indicate previously reported pathway intermediates that were not detected in our experiments, and numbers superimposed within the heatmap correspond to compound numbers from (A). Xaa and Yaa indicate Phe, Leu, or Tyr residues of DKPs.
